Reaction: oxidized [electron-transfer flavoprotein] + 2 adenosylcob(III)inamide + 2 triphosphate = reduced [electron-transfer flavoprotein] + 2 ATP + 2 Cbi(II)
Not balanced or not checked.
Compounds:
- oxidized [electron-transfer flavoprotein] (MNXM1090203; rheaG:10685)
- adenosylcob(III)inamide (MNXM1103715; chebi:2480), C58H84CoN16O11, charge 1, SMILES CC1=C2N3[C@H]([C@H](CC(N)=O)[C@@]2(C)CCC(=O)NC[C@@H](C)O)[C@]2(C)[N+]4=C(C(C)=C5[N+]6=C(C=C7[N+](=C1[C@@H](CCC(N)=O)C7(C)C)[Co-2]364C[C@H]1O[C@@H](N3C=NC4=C3N=CN=C4N)[C@H](O)[C@@H]1O)[C@@H](CCC(N)=O)[C@]5(C)CC(N)=O)[C@@H](CCC(N)=O)[C@]2(C)CC(N)=O
- triphosphate (MNXM332; chebi:18036), O10P3, charge -5, SMILES O=P([O-])([O-])OP(=O)([O-])OP(=O)([O-])[O-]
- reduced [electron-transfer flavoprotein] (MNXM1090204; rheaG:10686)
- ATP (MNXM3; chebi:30616), C10H12N5O13P3, charge -4, SMILES NC1=NC=NC2=C1N=CN2[C@@H]1O[C@H](COP(=O)([O-])OP(=O)([O-])OP(=O)([O-])[O-])[C@@H](O)[C@H]1O
- Cbi(II) (MNXM746334; seedM:cpd33817), C48H71CoN11O8, charge 0, SMILES CC1=C2N3C(=C(CCC(N)=O)[C@]2(C)CC(N)=O)C=C2[N+]4=C(C(C)=C5N6[C@H]([C@H](CC(N)=O)[C@@]5(C)CCC(=O)NC[C@@H](C)O)[C@]5(C)[N+](=C1[C@@H](CCC(N)=O)[C@]5(C)CC(N)=O)[Co-2]364)[C@@H](CCC(N)=O)C2(C)C

The same reaction in each source database:
- Rhea: 2 cob(II)inamide + reduced [electron-transfer flavoprotein] + 2 ATP = 2 adenosylcob(III)inamide + 2 triphosphate + oxidized [electron-transfer flavoprotein] + 3 H(+)

Names: corrinoid adenosyltransferase
EC numbers: 2.5.1.17 (corrinoid adenosyltransferase)
Source identifiers: Rhea 14725
MetaNetX MNXR165683
